MNXR178741: TRANS-RXNAVI-26433.ce.brachyexp.CPD-3561_CPD-3561

Reaction: lactulose (MNXM727316) [side 1] = lactulose (MNXM727316) [side 2]
Mass and charge balanced. Transport between compartments.

The same reaction in each source database:
- ModelSEED rxn29407 (TRANS-RXNAVI-26433.ce.brachyexp.CPD-3561_CPD-3561): Lactulose [outside] = Lactulose [inside]
